A lipid-related gene of Arabidopsis thaliana (LIPID MAPS Proteome Database).

Disruption Phenotype: No visible phenotype under normal growth conditions. {ECO:0000269 PubMed:19218086}.
Function: Carrier of the growing fatty acid chain in fatty acid biosynthesis. {ECO:0000250}.
Ptm: 4'-phosphopantetheine is transferred from CoA to a specific serine of apo-ACP by acpS. This modification is essential for activity because fatty acids are bound in thioester linkage to the sulfhydryl of the prosthetic group (By similarity). {ECO:0000250}.
Similarity: Contains 1 acyl carrier domain. {ECO:0000305}.
Subcellular Location: Plastid, chloroplast {ECO:0000305}.
GO function: ACP phosphopantetheine attachment site binding involved in fatty acid biosynthetic process (ISS)
GO component: chloroplast (IEA)
Domains: Acyl carrier protein (ACP); Acyl carrier protein-like; Phosphopantetheine attachment site

Together, these records describe ACP5, acyl carrier protein 5 (Arabidopsis thaliana).